Pathway figure: Comprehensive Analysis of Calmodulin-Like Proteins of Glycine max Indicates Their Role in Calcium Signaling and Plant Defense Against Insect Attack
Paper: A Comprehensive Analysis of Calmodulin-Like Proteins of Glycine max Indicates Their Role in Calcium Signaling and Plant Defense Against Insect Attack. Manisha Yadav, et al. Front Plant Sci. 2022;13:817950. PMC8965522, F10

Caption: Schematic representation of herbivory-induced early signaling events (calcium signaling, ROS generation, activation of MAPK Pathway) and involvement of CMLs in plant defense response against insect attack. Upon herbivory, plants perceive stimuli and instigate a couple of early events, such as activation of calcium signaling, induction of mitogen-activated protein kinase pathway, and generation of reactive oxygen species, which transduce the signal and activate the biosynthesis of other signaling and defensive compounds. In soybean, the expression of few GmCMLs, one of the crucial Ca2+ sensors, is upregulated during S. litura-infestation. GmCMLs have Ca-EF hands, which allow them to sense calcium signature and bind with Ca2+, which can further regulate downstream signaling and activate plant defense response.
